CDKN2C (cyclin-dependent kinase inhibitor 2C (p18, inhibits CDK4))
Signalling relations curated in SPIKE. Organism: Homo sapiens.

- Member of: CDKN2s (family)
- Upstream: E2F2 activates (+) CDKN2C by transcription regulation. Generated from Curie catalysis cre1025 and reaction () [Calzone 2008, PMID 18319725]
- Upstream: E2F4 activates (+) CDKN2C by transcription regulation. CDTYPE:UNKNOWN_TRANSITION
CELLDESIGNER_TYPE: TRANSCRIPTIONGenerated from Curie catalysis cre1104 and reaction (re1104) [Calzone 2008, PMID 18319725]
- Upstream: E2F1 activates (+) CDKN2C by transcription regulation. Generated from Curie catalysis cre927 and reaction () [Calzone 2008, PMID 18319725]
- Upstream: KMT2A activates (+) CDKN2C by transcription regulation [Balogh 2006, PMID 16997566]
- Downstream: CDKN2C activates (+) CDK6 by physical interaction [Sherr 2006, PMID 16915296]
- Downstream: CDKN2C inhibits (-) CDK4 by physical interaction [Sherr 2006, PMID 16915296]
- Interacts with: CDK6 (IP) [PMID 16713569, 17353931]; DRAP1 (IP) [PMID 16169070, 16713569]; CDK4 (Y2H) [PMID 17145710, 17353931]; APLP1 (IP) [PMID 16169070]; RIF1 (Y2H) [PMID 17145710]; QPCTL (IP) [PMID 17353931]; TLE1 (IP) [PMID 16169070]; LRIF1 (Y2H) [PMID 16169070]; TP53 (IP) [PMID 16169070, 16713569]; SNU13 (IP) [PMID 16169070]; COPS6 (IP) [PMID 16169070]; GDF9 (IP) [PMID 16169070]; CCDC90B (Y2H) [PMID 16169070]; UNC119 (IP) [PMID 16169070]